A biochemical reaction

[Equation]
1-Acyl-sn-glycero-3-phosphoserine + H2O <=> Glycerophosphoserine + Fatty acid

[Compounds]
- H2O (C00001, H2O)
- Fatty acid (C00162, CHO2R)
- 1-Acyl-sn-glycero-3-phosphoserine (C18125, C7H13NO9PR)
- Glycerophosphoserine (C22237, C6H14NO8P)

[Substrate-product pairs]
- Fatty acid / 1-Acyl-sn-glycero-3-phosphoserine (RC00020)
- 1-Acyl-sn-glycero-3-phosphoserine / Glycerophosphoserine (RC00041)

Name of this reaction: 3-sn-phosphatidyl-L-serine sn-1 acylhydrolase
KEGG reaction R12537

[Enzymes]
- phosphatidylserine sn-1 acylhydrolase (EC 3.1.1.111)
